Equation: keto-D-tagatose = keto-D-sorbose
Participants:
- keto-D-tagatose: CHEBI:47693; formula C6H12O6, charge 0; SMILES O=C(CO)[C@@H](O)[C@@H](O)[C@H](O)CO
- keto-D-sorbose: CHEBI:13022; formula C6H12O6, charge 0; SMILES O=C(CO)[C@H](O)[C@@H](O)[C@H](O)CO
Reaction SMILES (left to right): O=C(CO)[C@@H](O)[C@@H](O)[C@H](O)CO>>O=C(CO)[C@H](O)[C@@H](O)[C@H](O)CO
Status: approved, chemically balanced.

Enzymes curated in Swiss-Prot (6 proteins, 6 organisms):
- Arthrobacter globiformis: DAE (A0A1L7NQ96; experimental; PMID:27713017)
- Cereibacter sphaeroides (Rhodobacter sphaeroides): (C1KKR1; experimental; PMID:19205890)
- Mesorhizobium japonicum (strain LMG 29417 / CECT 9101 / MAFF 303099) (Mesorhizobium loti (strain MAFF 303099)): mll3595 (Q98FW0; experimental; PMID:23470755)
- Methylomonas sp. (strain DH-1): AYM39_05640 (A0A172U6X0; experimental; PMID:33838083)
- Pseudomonas cichorii: (O50580; experimental; PMID:25655925)
- Thermotoga maritima (strain ATCC 43589 / DSM 3109 / JCM 10099 / NBRC 100826 / MSB8): iolO (Q9WYP7; experimental; PMID:28258150)

Literature: PMID:27713017, PMID:25655925, PMID:23470755, PMID:17936787, PMID:19205890

Enzyme classification: EC 5.1.3.31, D-tagatose 3-epimerase
Cross-references: KEGG R10818; MetaCyc RXN-14364
Comment: Cited by: "Purification and characterization of D-tagatose 3-epimerase from Pseudomonas sp. ST-244." Itoh H., Okaya H., Khan A.R., Tajima S., Hayakawa S., Izumori K. Biosci. Biotechnol. Biochem. 58:2168-2171(1994)
Rhea entry RHEA:43048.
